Na+ controls hypoxic signalling by the mitochondrial respiratory chain
Na+ controls hypoxic signalling by the mitochondrial respiratory chain. Pablo Hernansanz-Agustín, et al. Nature. ;586(7828):287-291. PMC7992277, F10

a, Complex I undergoes the A/D transition, this leads to mitochondrial matrix acidification and free Ca2+ release from the CaP precipitates. b, The increase in mitochondrial matrix free Ca2+ activates NCLX which introduces Na+ into the mitochondrial matrix. c, Na+ interacts with phospholipids in the inner leaflet of the inner mitochondrial membrane, decreasing diffusion of CoQH2, uncoupling CoQ cycle only in free complex III and promoting superoxide production at the Qo site of complex III. d, Mitochondrial ROS in hypoxia activate downstream targets. In addition, the entry of extracellular Ca2+ promotes a positive feed-back loop that further increases mitochondrial Na+ import and ROS production in hypoxia.

Text mining of the figure suggests these Homo sapiens genes: MCU, CAD, NACA, CA1
